Reaction: Na(+) [side 1] + glycine [side 2] + L-isoleucine [side 1] = Na(+) [side 2] + glycine [side 1] + L-isoleucine [side 2]
Mass and charge balanced. Transport between compartments.
Compounds:
- Na(+) (MNXM27; chebi:29101), Na, charge 1, SMILES [Na+]
- glycine (MNXM29; chebi:57305), C2H5NO2, charge 0, SMILES [NH3+]CC(=O)[O-]
- L-isoleucine (MNXM728337; chebi:58045), C6H13NO2, charge 0, SMILES CC[C@H](C)[C@H]([NH3+])C(=O)[O-]

The same reaction in each source database:
- BiGG: L-Isoleucine [cytosol] + Sodium [cytosol] + Glycine [extracellular] = Glycine [cytosol] + L-Isoleucine [extracellular] + Sodium [extracellular]
- VMH: Sodium [extracellular] + Glycine [cytosol] + L-isoleucine [extracellular] => Sodium [cytosol] + Glycine [extracellular] + L-isoleucine [cytosol]

Names: Y+LAT2 Utilized transport

Source identifiers: BiGG r1897, VMH r1897
MetaNetX MNXR105809
